Sialylation
Homo sapiens pathway, WikiPathways WP5151
Classified as: regulatory pathway; protein modification pathway

This pathway describes the biosynthesis, activation and transfer of the sialic acid Neu5Ac to glycoproteins. Sialic acids are acidic sugar molecules that commonly occur as the terminal sugar as part of glycoproteins and glycolipids on the surface of cells. Sialylated conjugates play important roles in many processes, including cell recognition and signaling, neuronal development, cancer metastasis and bacterial or viral infection. The two most commonly mammalian sialic acids are N-acetylneuraminic acid (Neu5Ac) and N-glycolylneuraminic acid (Neu5Gc). 
This pathway was modeled based on Figure 1 from Zhou et al.

Steps of the pathway:
- Glucose -> UDP-N-acetyl-alpha-D-glucosamine (dashed line)
- UDP-N-acetyl-alpha-D-glucosamine => N-acetyl-D-mannosamine (catalysed by GNE)
- N-acetyl-D-mannosamine => Aldehydo-N-acetyl-D-mannosamine 6-phosphate (catalysed by GNE)
- Aldehydo-N-acetyl-D-mannosamine 6-phosphate => N-acetylneuraminic acid 9-phosphate (catalysed by NANS)
- N-acetylneuraminic acid 9-phosphate => N-acetylneuraminic acid (catalysed by NANP (NANS))
- N-acetylneuraminic acid => CMP-N-acetyl-beta-neuraminic acid [nucleus] (catalysed by CMAS [nucleus])
- CMP-N-acetyl-beta-neuraminic acid [nucleus] => CMP-N-acetyl-beta-neuraminic acid [golgi apparatus] (catalysed by SLC35A1 [golgi apparatus])
- CMP-N-acetyl-beta-neuraminic acid [golgi apparatus] => vesicle (catalysed by Sialyltransferase; with Glycoconjugate [golgi apparatus])

Gene products (4): GNE, NANS, CMAS, SLC35A1

Small molecules: CMP-N-acetyl-beta-neuraminic acid, UDP-N-acetyl-alpha-D-glucosamine, Aldehydo-N-acetyl-D-mannosamine 6-phosphate, N-acetyl-D-mannosamine, N-acetylneuraminic acid 9-phosphate, N-acetylneuraminic acid, Glucose

Diagram labels: Nucleus; Golgi; Sialylated glycoprotein
References:
- Zhou X et al. (2020) Biological Functions and Analytical Strategies of Sialic Acids in Tumor. Cells. PMID 31979120